Lamin A processing pathway
Homo sapiens pathway, WikiPathways WP4299
Classified as: signaling pathway; progeria; disease pathway; disease

All lamins, except lamin C, contain a CaaX tail. This tail is comprised of respectively cysteine, two aliphatic amino acids and any amino acid with a COOH-terminal (variable). Aliphatic amino acids are nonpolar and hydrophobic and include glycine, alanine, valine, leucine and isoleucine. This structure acts as recognition point for a sequence of modifications. First the terminal cysteine is farnesylated by farnesyl transferase, where a isoprenyl group is added to the cysteine residue -also called isoprenylation. This is followed by proteolytic cleavage of the aaX part by Zmpste24 and methylation (CH3) of cysteine. Isoprenylation and methylation are both necessary for the localization of lamin A and B-type lamins in to the INM. Until this point processing of lamin A and type-B lamins is similar. While in type-B lamins the isoprenyl group remains attached to the cysteine, lamin A has a second cleavage site to cleave off an additional 15 amino acids upstream of the cysteine. This cleavage is also done by Zmpste24 and takes place at INM. When these 15 amino acids, 18 in total including aaX, are cleaved off mature lamin A is produced (1,2). Lamin processing is involved in progeria.

How the pathway is wired (the order is not curated; it follows the arrows of the diagram):
1. ZMPSTE24 -> CAAX prenyl protease 1 homolog (ZMPSTE24) (transcription/translation)
2. LMNA -> Pre-lamin A (LMNA) (transcription/translation)
3. Pre-lamin A (LMNA) is converted to Pre-lamin A (LMNA) (catalysed by Farnesyl transferase)
4. CaaX group is converted to Pre-lamin A (LMNA) (catalysed by CAAX prenyl protease 1 homolog (ZMPSTE24); this step cleaves aaX)
5. Pre-lamin A (LMNA) is converted to Pre-lamin A (LMNA) (catalysed by Protein-S-isoprenylcysteine O-methyltransferase (ICMT))
6. Pre-lamin A (LMNA) is converted to Mature lamin A + [Progeria syndrome] (catalysed by CAAX prenyl protease 1 homolog (ZMPSTE24); this step cleaves (15 amino acids, C))

Also drawn, without a connecting line: C

Members (3): ZMPSTE24, LMNA, ICMT

Compounds: C (CHEBI:15356), 15 amino acids (CHEBI:33709)

Linked pathways: Progeria syndrome
Diagram labels: CaaX group; Farnesyl group; CH3
References:
- Cox LS et al. (2007) From old organisms to new molecules: integrative biology and therapeutic targets in accelerated human ageing. Cell Mol Life Sci. PMID 17660942
- Broers JL et al. (2006) Nuclear lamins: laminopathies and their role in premature ageing. Physiol Rev. PMID 16816143